iECSP_1301: Cell Envelope Biosynthesis
Organism: Escherichia coli O157:H7 str. TW14359
132 reactions and 49 genes.

1. 3-oxoacyl-[acyl-carrier-protein] reductase (n-C4:0), EC 1.1.1.100
   Acetoacetyl-ACP + H+ + NADPH <=> (3R)-3-Hydroxyacyl-[acyl-carrier protein] + NADP+  (cytosol)
   Genes: fabG

2. 3-hydroxyacyl-[acyl-carrier-protein] dehydratase (n-C4:0), EC 4.2.1.58
   (3R)-3-Hydroxyacyl-[acyl-carrier protein] => But-2-enoyl-[acyl-carrier protein] + H2O  (cytosol)
   Genes: fabA or fabZ

3. Enoyl-[acyl-carrier-protein] reductase (NADH) (n-C4:0), EC 2.3.1.-
   But-2-enoyl-[acyl-carrier protein] + H+ + NADH => Butyryl-ACP (n-C4:0ACP) + NAD+  (cytosol)
   Genes: fabI

4. 3-oxoacyl-[acyl-carrier-protein] synthase (n-C6:0), EC 2.3.1.86
   Butyryl-ACP (n-C4:0ACP) + H+ + Malonyl-[acyl-carrier protein] => 3-Oxohexanoyl-[acyl-carrier protein] + Acyl carrier protein + CO2  (cytosol)
   Genes: fabF or fabB

5. 3-oxoacyl-[acyl-carrier-protein] reductase (n-C6:0), EC 2.3.1.86, 2.3.1.-, 2.3.1.85, 1.1.1.100
   3-Oxohexanoyl-[acyl-carrier protein] + H+ + NADPH <=> (R)-3-Hydroxyhexanoyl-[acyl-carrier protein] + NADP+  (cytosol)
   Genes: fabG

6. 3-hydroxyacyl-[acyl-carrier-protein] dehydratase (n-C6:0), EC 2.3.1.85, 4.2.1.58, 2.3.1.86, 4.2.1.59, 2.3.1.-
   (R)-3-Hydroxyhexanoyl-[acyl-carrier protein] => H2O + Trans-Hex-2-enoyl-[acyl-carrier protein]  (cytosol)
   Genes: fabA or fabZ

7. Enoyl-[acyl-carrier-protein] reductase (NADH) (n-C6:0), EC 2.3.1.-
   H+ + NADH + Trans-Hex-2-enoyl-[acyl-carrier protein] => Hexanoyl-ACP (n-C6:0ACP) + NAD+  (cytosol)
   Genes: fabI

8. 3-oxoacyl-[acyl-carrier-protein] synthase (n-C8:0), EC 2.3.1.86
   H+ + Hexanoyl-ACP (n-C6:0ACP) + Malonyl-[acyl-carrier protein] => 3-Oxooctanoyl-[acyl-carrier protein] + Acyl carrier protein + CO2  (cytosol)
   Genes: fabB or fabF

9. 3-oxoacyl-[acyl-carrier-protein] reductase (n-C8:0), EC 2.3.1.86, 2.3.1.-, 2.3.1.85, 1.1.1.100
   3-Oxooctanoyl-[acyl-carrier protein] + H+ + NADPH <=> (R)-3-Hydroxyoctanoyl-[acyl-carrier protein] + NADP+  (cytosol)
   Genes: fabG

10. 3-hydroxyacyl-[acyl-carrier-protein] dehydratase (n-C8:0), EC 2.3.1.85, 4.2.1.58, 2.3.1.86, 4.2.1.61, 4.2.1.59, 2.3.1.-
   (R)-3-Hydroxyoctanoyl-[acyl-carrier protein] => H2O + Trans-Oct-2-enoyl-[acyl-carrier protein]  (cytosol)
   Genes: fabA or fabZ

11. Enoyl-[acyl-carrier-protein] reductase (NADH) (n-C8:0), EC 2.3.1.-
   H+ + NADH + Trans-Oct-2-enoyl-[acyl-carrier protein] => NAD+ + Octanoyl-ACP (n-C8:0ACP)  (cytosol)
   Genes: fabI

12. 3-oxoacyl-[acyl-carrier-protein] synthase (n-C10:0), EC 2.3.1.86
   H+ + Malonyl-[acyl-carrier protein] + Octanoyl-ACP (n-C8:0ACP) => 3-Oxodecanoyl-[acyl-carrier protein] + Acyl carrier protein + CO2  (cytosol)
   Genes: fabB or fabF

13. 3-oxoacyl-[acyl-carrier-protein] reductase (n-C10:0), EC 2.3.1.86, 2.3.1.-, 2.3.1.85, 1.1.1.100
   3-Oxodecanoyl-[acyl-carrier protein] + H+ + NADPH <=> (R)-3-Hydroxydecanoyl-[acyl-carrier protein] + NADP+  (cytosol)
   Genes: fabG

14. 3-hydroxyacyl-[acyl-carrier-protein] dehydratase (n-C10:0), EC 2.3.1.85, 4.2.1.58, 4.2.1.60, 2.3.1.86, 4.2.1.61, 4.2.1.59, 2.3.1.-
   (R)-3-Hydroxydecanoyl-[acyl-carrier protein] => H2O + Trans-Dec-2-enoyl-[acyl-carrier protein]  (cytosol)
   Genes: fabA or fabZ

15. Enoyl-[acyl-carrier-protein] reductase (NADH) (n-C10:0), EC 2.3.1.-
   H+ + NADH + Trans-Dec-2-enoyl-[acyl-carrier protein] => Decanoyl-ACP (n-C10:0ACP) + NAD+  (cytosol)
   Genes: fabI

16. 3-oxoacyl-[acyl-carrier-protein] synthase (n-C12:0), EC 2.3.1.86
   Decanoyl-ACP (n-C10:0ACP) + H+ + Malonyl-[acyl-carrier protein] => 3-Oxododecanoyl-[acyl-carrier protein] + Acyl carrier protein + CO2  (cytosol)
   Genes: fabF or fabB

17. 3-oxoacyl-[acyl-carrier-protein] reductase (n-C12:0), EC 2.3.1.86, 2.3.1.-, 2.3.1.85, 1.1.1.100
   3-Oxododecanoyl-[acyl-carrier protein] + H+ + NADPH <=> (R)-3-Hydroxydodecanoyl-[acyl-carrier protein] + NADP+  (cytosol)
   Genes: fabG

18. 3-hydroxyacyl-[acyl-carrier-protein] dehydratase (n-C12:0), EC 2.3.1.85, 4.2.1.58, 4.2.1.60, 2.3.1.86, 4.2.1.61, 4.2.1.59, 2.3.1.-
   (R)-3-Hydroxydodecanoyl-[acyl-carrier protein] => H2O + Trans-Dodec-2-enoyl-[acyl-carrier protein]  (cytosol)
   Genes: fabZ or fabA

19. Enoyl-[acyl-carrier-protein] reductase (NADH) (n-C12:0), EC 2.3.1.-
   H+ + NADH + Trans-Dodec-2-enoyl-[acyl-carrier protein] => Dodecanoyl-ACP (n-C12:0ACP) + NAD+  (cytosol)
   Genes: fabI

20. 3-oxoacyl-[acyl-carrier-protein] synthase (n-C14:0), EC 2.3.1.86
   Dodecanoyl-ACP (n-C12:0ACP) + H+ + Malonyl-[acyl-carrier protein] => 3-Oxotetradecanoyl-[acyl-carrier protein] + Acyl carrier protein + CO2  (cytosol)
   Genes: fabB or fabF

21. 3-oxoacyl-[acyl-carrier-protein] reductase (n-C14:0), EC 2.3.1.86, 2.3.1.-, 2.3.1.85, 1.1.1.100
   3-Oxotetradecanoyl-[acyl-carrier protein] + H+ + NADPH <=> (R)-3-Hydroxytetradecanoyl-[acyl-carrier protein] + NADP+  (cytosol)
   Genes: fabG

22. 3-hydroxyacyl-[acyl-carrier-protein] dehydratase (n-C14:0), EC 2.3.1.85, 2.3.1.86, 4.2.1.61, 4.2.1.59, 2.3.1.-
   (R)-3-Hydroxytetradecanoyl-[acyl-carrier protein] => H2O + Trans-Tetradec-2-enoyl-[acyl-carrier protein]  (cytosol)
   Genes: fabA or fabZ

23. Enoyl-[acyl-carrier-protein] reductase (NADH) (n-C14:0), EC 2.3.1.-
   H+ + NADH + Trans-Tetradec-2-enoyl-[acyl-carrier protein] => Myristoyl-ACP (n-C14:0ACP) + NAD+  (cytosol)
   Genes: fabI

24. 3-oxoacyl-[acyl-carrier-protein] synthase (n-C16:0), EC 2.3.1.86
   H+ + Malonyl-[acyl-carrier protein] + Myristoyl-ACP (n-C14:0ACP) => 3-Oxohexadecanoyl-[acyl-carrier protein] + Acyl carrier protein + CO2  (cytosol)
   Genes: fabB or fabF

25. 3-oxoacyl-[acyl-carrier-protein] reductase (n-C16:0), EC 2.3.1.86, 2.3.1.-, 2.3.1.85, 1.1.1.100
   3-Oxohexadecanoyl-[acyl-carrier protein] + H+ + NADPH <=> R-3-hydroxypalmitoyl-[acyl-carrier protein] + NADP+  (cytosol)
   Genes: fabG

26. 3-hydroxyacyl-[acyl-carrier-protein] dehydratase (n-C16:0), EC 2.3.1.85, 2.3.1.86, 4.2.1.61, 4.2.1.59, 2.3.1.-
   R-3-hydroxypalmitoyl-[acyl-carrier protein] => H2O + Trans-Hexadec-2-enoyl-[acyl-carrier protein]  (cytosol)
   Genes: fabA or fabZ

27. Enoyl-[acyl-carrier-protein] reductase (NADH) (n-C16:0), EC 1.3.1.9
   H+ + NADH + Trans-Hexadec-2-enoyl-[acyl-carrier protein] => NAD+ + Palmitoyl-ACP (n-C16:0ACP)  (cytosol)
   Genes: fabI

28. 3-oxoacyl-[acyl-carrier-protein] synthase (n-C18:0), EC 2.3.1.41
   H+ + Malonyl-[acyl-carrier protein] + Palmitoyl-ACP (n-C16:0ACP) => 3-Oxooctadecanoyl-[acyl-carrier protein] + Acyl carrier protein + CO2  (cytosol)
   Genes: fabF or fabB

29. 3-oxoacyl-[acyl-carrier-protein] reductase (n-C18:0), EC 1.1.1.100
   3-Oxooctadecanoyl-[acyl-carrier protein] + H+ + NADPH <=> (R)-3-Hydroxyoctadecanoyl-[acyl-carrier protein] + NADP+  (cytosol)
   Genes: fabG

30. 3-hydroxyacyl-[acyl-carrier-protein] dehydratase (n-C18:0), EC 4.2.1.61, 4.2.1.-, 2.3.1.-
   (R)-3-Hydroxyoctadecanoyl-[acyl-carrier protein] => H2O + Trans-octadec-2-enoyl-[acyl-carrier protein]  (cytosol)
   Genes: fabA or fabZ

31. Enoyl-[acyl-carrier-protein] reductase (NADH) (n-C18:0), EC 1.3.1.9
   H+ + NADH + Trans-octadec-2-enoyl-[acyl-carrier protein] => NAD+ + Octadecanoyl-ACP (n-C18:0ACP)  (cytosol)
   Genes: fabI

32. Enoyl-[acyl-carrier-protein] reductase (NADPH) (n-C18:0), EC 1.3.1.10
   H+ + NADPH + Trans-octadec-2-enoyl-[acyl-carrier protein] => NADP+ + Octadecanoyl-ACP (n-C18:0ACP)  (cytosol)
   Genes: fabI

33. Acyl-[acyl-carrier-protein] synthetase (n-C14:0), EC 6.2.1.20
   Acyl carrier protein + ATP + Tetradecanoate (n-C14:0) => AMP + Myristoyl-ACP (n-C14:0ACP) + Diphosphate  (cytosol)
   Genes: aas and acpP

34. Fatty-acyl-ACP hydrolase, EC 3.1.2.14
   H2O + Myristoyl-ACP (n-C14:0ACP) => Acyl carrier protein + H+ + Tetradecanoate (n-C14:0)  (cytosol)
   Genes: acpH

35. Acyl-[acyl-carrier-protein] synthetase  (n-C14:1), EC 6.2.1.20
   Acyl carrier protein + ATP + Tetradecenoate (n-C14:1) => AMP + Diphosphate + Cis-tetradec-7-enoyl-[acyl-carrier protein] (n-C14:1)  (cytosol)
   Genes: aas and acpP

36. 3-oxoacyl-[acyl-carrier-protein] synthase (n-C16:1), EC 2.3.1.41
   H+ + Malonyl-[acyl-carrier protein] + Cis-tetradec-7-enoyl-[acyl-carrier protein] (n-C14:1) => 3-oxo-cis-palm-9-eoyl-[acyl-carrier protein] + Acyl carrier protein + CO2  (cytosol)
   Genes: fabB

37. 3-oxoacyl-[acyl-carrier-protein] reductase (n-C16:1), EC 1.1.1.100
   3-oxo-cis-palm-9-eoyl-[acyl-carrier protein] + H+ + NADPH => (R)-3-hydroxy-cis-palm-9-eoyl-[acyl-carrier protein] + NADP+  (cytosol)
   Genes: fabG

38. 3-hydroxyacyl-[acyl-carrier-protein] dehydratase (n-C16:1), EC 4.2.1.61
   (R)-3-hydroxy-cis-palm-9-eoyl-[acyl-carrier protein] => H2O + Trans-3-cis-9-palmitoleoyl-[acyl-carrier protein]  (cytosol)
   Genes: fabZ or fabA

39. Enoyl-[acyl-carrier-protein] reductase (NADH) (n-C16:1), EC 1.3.1.9
   H+ + NADH + Trans-3-cis-9-palmitoleoyl-[acyl-carrier protein] => Cis-hexadec-9-enoyl-[acyl-carrier protein] (n-C16:1) + NAD+  (cytosol)
   Genes: fabI

40. 3-oxoacyl-[acyl-carrier-protein] synthase (n-C18:1), EC 2.3.1.179
   H+ + Cis-hexadec-9-enoyl-[acyl-carrier protein] (n-C16:1) + Malonyl-[acyl-carrier protein] => 3-oxo-cis-vacc-11-enoyl-[acyl-carrier protein] + Acyl carrier protein + CO2  (cytosol)
   Genes: fabF

41. 3-oxoacyl-[acyl-carrier-protein] reductase (n-C18:1), EC 1.1.1.100
   3-oxo-cis-vacc-11-enoyl-[acyl-carrier protein] + H+ + NADPH => (R)-3-hydroxy-cis-vacc-11-enoyl-[acyl-carrier protein] + NADP+  (cytosol)
   Genes: fabG

42. 3-hydroxyacyl-[acyl-carrier-protein] dehydratase (n-C18:1), EC 4.2.1.61
   (R)-3-hydroxy-cis-vacc-11-enoyl-[acyl-carrier protein] => H2O + Trans-3-cis-11-vacceoyl-[acyl-carrier protein]  (cytosol)
   Genes: fabA or fabZ

43. Enoyl-[acyl-carrier-protein] reductase (NADH) (n-C18:1), EC 1.3.1.9
   H+ + NADH + Trans-3-cis-11-vacceoyl-[acyl-carrier protein] => NAD+ + Cis-octadec-11-enoyl-[acyl-carrier protein] (n-C18:1)  (cytosol)
   Genes: fabI

44. Enoyl-[acyl-carrier-protein] reductase (NADPH) (n-C18:1), EC 1.3.1.10
   H+ + NADPH + Trans-3-cis-11-vacceoyl-[acyl-carrier protein] => NADP+ + Cis-octadec-11-enoyl-[acyl-carrier protein] (n-C18:1)  (cytosol)
   Genes: fabI

45. Acyl-[acyl-carrier-protein] synthetase  (n-C16:0), EC 6.2.1.20
   Acyl carrier protein + ATP + Hexadecanoate (n-C16:0) => AMP + Palmitoyl-ACP (n-C16:0ACP) + Diphosphate  (cytosol)
   Genes: aas and acpP

46. Fatty-acyl-ACP hydrolase, EC 3.1.2.14
   H2O + Palmitoyl-ACP (n-C16:0ACP) => Acyl carrier protein + H+ + Hexadecanoate (n-C16:0)  (cytosol)
   Genes: acpH

47. Acyl-[acyl-carrier-protein] synthetase  (n-C16:1)
   Acyl carrier protein + ATP + Hexadecenoate (n-C16:1) => AMP + Cis-hexadec-9-enoyl-[acyl-carrier protein] (n-C16:1) + Diphosphate  (cytosol)
   Genes: aas and acpP

48. Fatty-acyl-ACP hydrolase, EC 3.1.2.14
   H2O + Cis-hexadec-9-enoyl-[acyl-carrier protein] (n-C16:1) => Acyl carrier protein + H+ + Hexadecenoate (n-C16:1)  (cytosol)
   Genes: acpH

49. Acyl-[acyl-carrier-protein] synthetase  (n-C18:1)
   Acyl carrier protein + ATP + Octadecenoate (n-C18:1) => AMP + Cis-octadec-11-enoyl-[acyl-carrier protein] (n-C18:1) + Diphosphate  (cytosol)
   Genes: aas and acpP

50. Acyl-[acyl-carrier-protein] synthetase  (n-C18:0), EC 6.2.1.20
   Acyl carrier protein + ATP + Octadecanoate (n-C18:0) => AMP + Octadecanoyl-ACP (n-C18:0ACP) + Diphosphate  (cytosol)
   Genes: aas and acpP

51. Acyl-[acyl-carrier-protein] synthetase  (n-C12:0), EC 6.2.1.
   Acyl carrier protein + ATP + Dodecanoate (n-C12:0) => AMP + Dodecanoyl-ACP (n-C12:0ACP) + Diphosphate  (cytosol)
   Genes: aas and acpP

52. Fatty-acyl-ACP hydrolase, EC 3.1.2.21
   Dodecanoyl-ACP (n-C12:0ACP) + H2O => Acyl carrier protein + Dodecanoate (n-C12:0) + H+  (cytosol)
   Genes: acpH

53. Acyl-[acyl-carrier-protein] synthetase  (n-C10:0), EC 6.2.1.20
   Acyl carrier protein + ATP + Decanoate (n-C10:0) => AMP + Decanoyl-ACP (n-C10:0ACP) + Diphosphate  (cytosol)
   Genes: aas and acpP

54. Fatty-acyl-ACP hydrolase, EC 3.1.2.21
   Decanoyl-ACP (n-C10:0ACP) + H2O => Acyl carrier protein + Decanoate (n-C10:0) + H+  (cytosol)
   Genes: acpH

55. Acyl-[acyl-carrier-protein] synthetase  (n-C8:0), EC 6.2.1.
   Acyl carrier protein + ATP + Octanoate (n-C8:0) => AMP + Octanoyl-ACP (n-C8:0ACP) + Diphosphate  (cytosol)
   Genes: aas and acpP

56. Fatty-acyl-ACP hydrolase, EC 3.1.2.21
   H2O + Octanoyl-ACP (n-C8:0ACP) => Acyl carrier protein + H+ + Octanoate (n-C8:0)  (cytosol)
   Genes: acpH

57. Enoyl-[acyl-carrier-protein] reductase (NADPH) (n-C16:1), EC 1.3.1.10
   H+ + NADPH + Trans-3-cis-9-palmitoleoyl-[acyl-carrier protein] => Cis-hexadec-9-enoyl-[acyl-carrier protein] (n-C16:1) + NADP+  (cytosol)
   Genes: fabI

58. Fatty-acyl-ACP hydrolase, EC 3.1.2.14
   H2O + Cis-tetradec-7-enoyl-[acyl-carrier protein] (n-C14:1) => Acyl carrier protein + H+ + Tetradecenoate (n-C14:1)  (cytosol)
   Genes: acpH

59. Enoyl-[acyl-carrier-protein] reductase (NADPH) (n-C16:0), EC 1.3.1.10
   H+ + NADPH + Trans-Hexadec-2-enoyl-[acyl-carrier protein] => NADP+ + Palmitoyl-ACP (n-C16:0ACP)  (cytosol)
   Genes: fabI

60. Enoyl-[acyl-carrier-protein] reductase (NADPH) (n-C14:0), EC 2.3.1.86
   H+ + NADPH + Trans-Tetradec-2-enoyl-[acyl-carrier protein] => Myristoyl-ACP (n-C14:0ACP) + NADP+  (cytosol)
   Genes: fabI

61. Enoyl-[acyl-carrier-protein] reductase (NADPH) (n-C12:0), EC 2.3.1.86
   H+ + NADPH + Trans-Dodec-2-enoyl-[acyl-carrier protein] => Dodecanoyl-ACP (n-C12:0ACP) + NADP+  (cytosol)
   Genes: fabI

62. Enoyl-[acyl-carrier-protein] reductase (NADPH) (n-C10:0), EC 2.3.1.86
   H+ + NADPH + Trans-Dec-2-enoyl-[acyl-carrier protein] => Decanoyl-ACP (n-C10:0ACP) + NADP+  (cytosol)
   Genes: fabI

63. Trans-2-decenoyl-ACP isomerase
   Trans-Dec-2-enoyl-[acyl-carrier protein] <=> Cis-dec-3-enoyl-[acyl-carrier protein] (n-C10:1)  (cytosol)
   Genes: fabA

64. 3-oxoacyl-[acyl-carrier-protein] synthase (n-C12:1), EC 2.3.1.41
   Cis-dec-3-enoyl-[acyl-carrier protein] (n-C10:1) + H+ + Malonyl-[acyl-carrier protein] => 3-oxo-cis-dodec-5-enoyl-[acyl-carrier protein] + Acyl carrier protein + CO2  (cytosol)
   Genes: fabB

65. 3-oxoacyl-[acyl-carrier-protein] reductase (n-C12:1), EC 1.1.1.100
   3-oxo-cis-dodec-5-enoyl-[acyl-carrier protein] + H+ + NADPH => (R)-3-hydroxy-cis-dodec-5-enoyl-[acyl-carrier protein] + NADP+  (cytosol)
   Genes: fabG

66. 3-hydroxyacyl-[acyl-carrier-protein] dehydratase (n-C12:1), EC 4.2.1.61
   (R)-3-hydroxy-cis-dodec-5-enoyl-[acyl-carrier protein] => H2O + Trans-3-cis-5-dodecenoyl-[acyl-carrier protein]  (cytosol)
   Genes: fabZ or fabA

67. Enoyl-[acyl-carrier-protein] reductase (NADH) (n-C12:1), EC 1.3.1.9
   H+ + NADH + Trans-3-cis-5-dodecenoyl-[acyl-carrier protein] => Cis-dodec-5-enoyl-[acyl-carrier protein] (n-C12:1) + NAD+  (cytosol)
   Genes: fabI

68. 3-oxoacyl-[acyl-carrier-protein] synthase (n-C14:1), EC 2.3.1.41
   Cis-dodec-5-enoyl-[acyl-carrier protein] (n-C12:1) + H+ + Malonyl-[acyl-carrier protein] => 3-oxo-cis-myristol-7-eoyl-[acyl-carrier protein] + Acyl carrier protein + CO2  (cytosol)
   Genes: fabB

69. 3-oxoacyl-[acyl-carrier-protein] reductase (n-C14:1), EC 1.1.1.100
   3-oxo-cis-myristol-7-eoyl-[acyl-carrier protein] + H+ + NADPH => (R)-3-hydroxy-cis-myristol-7-eoyl-[acyl-carrier protein] + NADP+  (cytosol)
   Genes: fabG

70. 3-hydroxyacyl-[acyl-carrier-protein] dehydratase (n-C14:1), EC 4.2.1.61
   (R)-3-hydroxy-cis-myristol-7-eoyl-[acyl-carrier protein] => H2O + Trans-3-cis-7-myristoleoyl-[acyl-carrier protein]  (cytosol)
   Genes: fabA or fabZ

71. Enoyl-[acyl-carrier-protein] reductase (NADH) (n-C14:1), EC 1.3.1.9
   H+ + NADH + Trans-3-cis-7-myristoleoyl-[acyl-carrier protein] => NAD+ + Cis-tetradec-7-enoyl-[acyl-carrier protein] (n-C14:1)  (cytosol)
   Genes: fabI

72. Enoyl-[acyl-carrier-protein] reductase (NADPH) (n-C14:1), EC 1.3.1.10
   H+ + NADPH + Trans-3-cis-7-myristoleoyl-[acyl-carrier protein] => NADP+ + Cis-tetradec-7-enoyl-[acyl-carrier protein] (n-C14:1)  (cytosol)
   Genes: fabI

73. Enoyl-[acyl-carrier-protein] reductase (NADPH) (n-C12:1), EC 1.3.1.10
   H+ + NADPH + Trans-3-cis-5-dodecenoyl-[acyl-carrier protein] => Cis-dodec-5-enoyl-[acyl-carrier protein] (n-C12:1) + NADP+  (cytosol)
   Genes: fabI

74. Enoyl-[acyl-carrier-protein] reductase (NADPH) (n-C8:0), EC 2.3.1.86
   H+ + NADPH + Trans-Oct-2-enoyl-[acyl-carrier protein] => NADP+ + Octanoyl-ACP (n-C8:0ACP)  (cytosol)
   Genes: fabI

75. Enoyl-[acyl-carrier-protein] reductase (NADPH) (n-C6:0), EC 2.3.1.86
   H+ + NADPH + Trans-Hex-2-enoyl-[acyl-carrier protein] => Hexanoyl-ACP (n-C6:0ACP) + NADP+  (cytosol)
   Genes: fabI

76. Enoyl-[acyl-carrier-protein] reductase (NADPH) (n-C4:0), EC 2.3.1.86
   But-2-enoyl-[acyl-carrier protein] + H+ + NADPH => Butyryl-ACP (n-C4:0ACP) + NADP+  (cytosol)
   Genes: fabI

77. D-alanine-D-alanine ligase (reversible), EC 6.3.2.4
   2 D-Alanine + ATP <=> ADP + D-Alanyl-D-alanine + H+ + Phosphate  (cytosol)
   Genes: ddlA or ddlB

78. UDP-N-acetylmuramoyl-L-alanyl-D-glutamyl-meso-2,6-diaminopimeloyl-D-alanyl-D-alanine synthetase, EC 6.3.2.10
   D-Alanyl-D-alanine + ATP + UDP-N-acetylmuramoyl-L-alanyl-D-gamma-glutamyl-meso-2,6-diaminopimelate => ADP + H+ + Phosphate + UDP-N-acetylmuramoyl-L-alanyl-D-glutamyl-meso-2,6-diaminopimeloyl-D-alanyl-D-alanine  (cytosol)
   Genes: murF

79. Phospho-N-acetylmuramoyl-pentapeptide-transferase (meso-2,6-diaminopimelate), EC 2.7.8.13
   Undecaprenyl phosphate + UDP-N-acetylmuramoyl-L-alanyl-D-glutamyl-meso-2,6-diaminopimeloyl-D-alanyl-D-alanine => Undecaprenyl-diphospho-N-acetylmuramoyl-L-alanyl-D-glutamyl-meso-2,6-diaminopimeloyl-D-alanyl-D-alanine + UMP  (cytosol)
   Genes: mraY

80. UDP-N-acetylglucosamine-N-acetylmuramyl-(pentapeptide)pyrophosphoryl-undecaprenol N-acetylglucosamine transferase, EC 2.4.1.227
   UDP-N-acetyl-D-glucosamine + Undecaprenyl-diphospho-N-acetylmuramoyl-L-alanyl-D-glutamyl-meso-2,6-diaminopimeloyl-D-alanyl-D-alanine => H+ + Undecaprenyl-diphospho-N-acetylmuramoyl-(N-acetylglucosamine)-L-ala-D-glu-meso-2,6-diaminopimeloyl-D-ala-D-ala + UDP  (cytosol)
   Genes: murG

81. Ethanolamine ammonia-lyase, EC 4.3.1.7
   Ethanolamine => Acetaldehyde + Ammonium  (cytosol)
   Genes: eutC and eutB

82. Fatty-acid-CoA ligase (decanoate transport via vectoral Co-A coupling)
   ATP [cytosol] + CoA [cytosol] + Decanoate (n-C10:0) [periplasm] + H+ [periplasm] => AMP [cytosol] + Decanoyl-CoA (n-C10:0CoA) [cytosol] + H+ [cytosol] + Diphosphate [cytosol]
   Genes: fadD or fadK

83. Fatty-acid-CoA thioesterase (decanoate), EC 3.1.2.2
   Decanoyl-CoA (n-C10:0CoA) + H2O => CoA + Decanoate (n-C10:0) + H+  (cytosol)
   Genes: tesB

84. Fatty-acid-CoA ligase (dodecanoate transport via vectoral Co-A coupling)
   ATP [cytosol] + CoA [cytosol] + Dodecanoate (n-C12:0) [periplasm] + H+ [periplasm] => AMP [cytosol] + Dodecanoyl-CoA (n-C12:0CoA) [cytosol] + H+ [cytosol] + Diphosphate [cytosol]
   Genes: fadK or fadD

85. Fatty-acid-CoA thioesterase (dodecanoate), EC 3.1.2.2
   Dodecanoyl-CoA (n-C12:0CoA) + H2O => CoA + Dodecanoate (n-C12:0) + H+  (cytosol)
   Genes: tesB

86. Fatty-acid-CoA ligase (tetradecanoate transport via vectoral Co-A coupling)
   ATP [cytosol] + CoA [cytosol] + H+ [periplasm] + Tetradecanoate (n-C14:0) [periplasm] => AMP [cytosol] + H+ [cytosol] + Diphosphate [cytosol] + Tetradecanoyl-CoA (n-C14:0CoA) [cytosol]
   Genes: fadK or fadD

87. Fatty-acid-CoA thioesterase (tetradecanoate), EC 3.1.2.2
   H2O + Tetradecanoyl-CoA (n-C14:0CoA) => CoA + H+ + Tetradecanoate (n-C14:0)  (cytosol)
   Genes: tesB

88. Fatty-acid-CoA ligase (tetradecenoate transport via vectoral Co-A coupling)
   ATP [cytosol] + CoA [cytosol] + H+ [periplasm] + Tetradecenoate (n-C14:1) [periplasm] => AMP [cytosol] + H+ [cytosol] + Diphosphate [cytosol] + Tetradecenoyl-CoA (n-C14:1CoA) [cytosol]
   Genes: fadK or fadD

89. Fatty-acid-CoA thioesterase (tetradecenoate)
   H2O + Tetradecenoyl-CoA (n-C14:1CoA) => CoA + H+ + Tetradecenoate (n-C14:1)  (cytosol)
   Genes: tesB

90. Fatty-acid-CoA ligase (hexadecanoate transport via vectoral Co-A coupling)
   ATP [cytosol] + CoA [cytosol] + H+ [periplasm] + Hexadecanoate (n-C16:0) [periplasm] => AMP [cytosol] + H+ [cytosol] + Palmitoyl-CoA (n-C16:0CoA) [cytosol] + Diphosphate [cytosol]
   Genes: fadK or fadD

91. Fatty-acid-CoA thioesterase (hexadecanoate), EC 3.1.2.22, 3.1.2.2
   H2O + Palmitoyl-CoA (n-C16:0CoA) => CoA + H+ + Hexadecanoate (n-C16:0)  (cytosol)
   Genes: tesB

92. Fatty-acid-CoA ligase (hexadecenoate transport via vectoral Co-A coupling)
   ATP [cytosol] + CoA [cytosol] + H+ [periplasm] + Hexadecenoate (n-C16:1) [periplasm] => AMP [cytosol] + H+ [cytosol] + Hexadecenoyl-CoA (n-C16:1CoA) [cytosol] + Diphosphate [cytosol]
   Genes: fadD or fadK

93. Fatty-acid-CoA thioesterase (hexadecenoate)
   H2O + Hexadecenoyl-CoA (n-C16:1CoA) => CoA + H+ + Hexadecenoate (n-C16:1)  (cytosol)
   Genes: tesB

94. Fatty-acid-CoA ligase (octadecanoate transport via vectoral Co-A coupling)
   ATP [cytosol] + CoA [cytosol] + H+ [periplasm] + Octadecanoate (n-C18:0) [periplasm] => AMP [cytosol] + H+ [cytosol] + Diphosphate [cytosol] + Stearoyl-CoA (n-C18:0CoA) [cytosol]
   Genes: fadK or fadD

95. Fatty-acid-CoA thioesterase (octadecanoate), EC 3.1.2.2
   H2O + Stearoyl-CoA (n-C18:0CoA) => CoA + H+ + Octadecanoate (n-C18:0)  (cytosol)
   Genes: tesB

96. Fatty-acid-CoA ligase (octadecenoate transport via vectoral Co-A coupling)
   ATP [cytosol] + CoA [cytosol] + H+ [periplasm] + Octadecenoate (n-C18:1) [periplasm] => AMP [cytosol] + H+ [cytosol] + Octadecenoyl-CoA (n-C18:1CoA) [cytosol] + Diphosphate [cytosol]
   Genes: fadD or fadK

97. Fatty-acid-CoA thioesterase (octadecenoate)
   H2O + Octadecenoyl-CoA (n-C18:1CoA) => CoA + H+ + Octadecenoate (n-C18:1)  (cytosol)
   Genes: tesB

98. Fatty-acid-CoA ligase (hexanoate transport via vectoral Co-A coupling)
   ATP [cytosol] + CoA [cytosol] + H+ [periplasm] + Hexanoate (n-C6:0) [periplasm] => AMP [cytosol] + H+ [cytosol] + Hexanoyl-CoA (n-C6:0CoA) [cytosol] + Diphosphate [cytosol]
   Genes: fadD or fadK

99. Fatty-acid-CoA thioesterase (hexanoate)
   H2O + Hexanoyl-CoA (n-C6:0CoA) => CoA + H+ + Hexanoate (n-C6:0)  (cytosol)
   Genes: tesB

100. Fatty-acid-CoA ligase (octanoate transport via vectoral Co-A coupling)
   ATP [cytosol] + CoA [cytosol] + H+ [periplasm] + Octanoate (n-C8:0) [periplasm] => AMP [cytosol] + H+ [cytosol] + Octanoyl-CoA (n-C8:0CoA) [cytosol] + Diphosphate [cytosol]
   Genes: fadD or fadK

101. Fatty-acid-CoA thioesterase (octanoate)
   H2O + Octanoyl-CoA (n-C8:0CoA) => CoA + H+ + Octanoate (n-C8:0)  (cytosol)
   Genes: tesB

102. Glucosamine-1-phosphate N-acetyltransferase, EC 2.3.1.4, 2.3.1.157
   Acetyl-CoA + D-Glucosamine 1-phosphate => N-Acetyl-D-glucosamine 1-phosphate + CoA + H+  (cytosol)
   Genes: glmU

103. UDP-N-acetylglucosamine diphosphorylase, EC 2.7.7.23
   N-Acetyl-D-glucosamine 1-phosphate + H+ + UTP => Diphosphate + UDP-N-acetyl-D-glucosamine  (cytosol)
   Genes: glmU

104. UDP-N-acetylglucosamine:undecaprenylphosphate N-acetylglucosamine -1-phosphate transferase
   UDP-N-acetyl-D-glucosamine + Undecaprenyl phosphate => UMP + Undecaprenyl diphospho N-acetyl-glucosamine  (cytosol)
   Genes: rfe

105. UDP-N-acetyl-D-mannosaminuronic acid transferase, EC 2.4.1.180
   UDP-N-acetyl-D-mannosaminouronate + Undecaprenyl diphospho N-acetyl-glucosamine => H+ + UDP + Undecaprenyl-diphospho-N-acetylglucosamine-N-acetylmannosaminuronate  (cytosol)
   Genes: ECSP_4843

106. DTDP-N-4-acetamido-4,6-dideoxy-D-galactose transferase, EC 2.4.1.325
   DTDP-4-acetamido-4,6-dideoxy-D-galactose + Undecaprenyl-diphospho-N-acetylglucosamine-N-acetylmannosaminuronate => DTDP + H+ + Undecaprenyl-diphospho N-acetylglucosamine-N-acetylmannosaminuronate-N-acetamido-4,6-dideoxy-D-galactose  (cytosol)
   Genes: rffT

107. UDP-N-acetylglucosamine 2-epimerase, EC 5.1.3.14
   UDP-N-acetyl-D-glucosamine <=> UDP-N-acetyl-D-mannosamine  (cytosol)
   Genes: rffE

108. UDP-N-acetyl-D-mannosamine oxidoreductase, EC 1.1.1.336
   H2O + 2 NAD+ + UDP-N-acetyl-D-mannosamine => 3 H+ + 2 NADH + UDP-N-acetyl-D-mannosaminouronate  (cytosol)
   Genes: rffD

109. UDP-N-acetylglucosamine 1-carboxyvinyltransferase, EC 2.5.1.7
   Phosphoenolpyruvate + UDP-N-acetyl-D-glucosamine => Phosphate + UDP-N-acetyl-3-O-(1-carboxyvinyl)-D-glucosamine  (cytosol)
   Genes: murA

110. UDP-N-acetylenolpyruvoylglucosamine reductase, EC 1.3.1.98
   H+ + NADPH + UDP-N-acetyl-3-O-(1-carboxyvinyl)-D-glucosamine => NADP+ + UDP-N-acetylmuramate  (cytosol)
   Genes: murB

111. UDP-N-acetylmuramoyl-L-alanine synthetase, EC 6.3.2.8
   L-Alanine + ATP + UDP-N-acetylmuramate => ADP + H+ + Phosphate + UDP-N-acetylmuramoyl-L-alanine  (cytosol)
   Genes: murC

112. UDP-N-acetylmuramoyl-L-alanyl-D-glutamate synthetase, EC 6.3.2.9
   ATP + D-Glutamate + UDP-N-acetylmuramoyl-L-alanine => ADP + H+ + Phosphate + UDP-N-acetylmuramoyl-L-alanyl-D-glutamate  (cytosol)
   Genes: murD

113. UDP-N-acetylmuramoyl-L-alanyl-D-glutamyl-meso-2,6-diaminopimelate synthetase, EC 6.3.2.13
   Meso-2,6-Diaminoheptanedioate + ATP + UDP-N-acetylmuramoyl-L-alanyl-D-glutamate => ADP + H+ + Phosphate + UDP-N-acetylmuramoyl-L-alanyl-D-gamma-glutamyl-meso-2,6-diaminopimelate  (cytosol)
   Genes: murE

114. Glucose-1-phosphate thymidylyltransferase, EC 2.7.7.24
   DTTP + D-Glucose 1-phosphate + H+ => DTDPglucose + Diphosphate  (cytosol)
   Genes: rffH

115. DTDPglucose 4,6-dehydratase, EC 4.2.1.46
   DTDPglucose => DTDP-4-dehydro-6-deoxy-D-glucose + H2O  (cytosol)
   Genes: rffG

116. DTDP-4-amino-4,6-dideoxy-D-glucose transaminase, EC 2.6.1.59
   DTDP-4-dehydro-6-deoxy-D-glucose + L-Glutamate => 2-Oxoglutarate + DTDP-4-amino-4,6-dideoxy-D-galactose  (cytosol)
   Genes: rffA

117. DTDP-4-amino-4,6-dideoxy-D-glucose acetyltransferase, EC 2.3.1.210
   Acetyl-CoA + DTDP-4-amino-4,6-dideoxy-D-galactose => CoA + DTDP-4-acetamido-4,6-dideoxy-D-galactose + H+  (cytosol)
   Genes: rffC

118. Glutamine-fructose-6-phosphate transaminase, EC 2.6.1.16
   D-Fructose 6-phosphate + L-Glutamine => D-Glucosamine 6-phosphate + L-Glutamate  (cytosol)
   Genes: glmS

119. Phosphoglucosamine mutase, EC 5.4.2.10
   D-Glucosamine 1-phosphate <=> D-Glucosamine 6-phosphate  (cytosol)
   Genes: glmM

120. Glutamate racemase, EC 5.1.1.3
   D-Glutamate <=> L-Glutamate  (cytosol)
   Genes: murI

121. UTP-glucose-1-phosphate uridylyltransferase (irreversible), EC 2.7.7.9, 2.7.7.64
   D-Glucose 1-phosphate + H+ + UTP => Diphosphate + UDPglucose  (cytosol)
   Genes: galU

122. UDPglucose 6-dehydrogenase, EC 1.1.1.22
   H2O + 2 NAD+ + UDPglucose => 3 H+ + 2 NADH + UDP-D-glucuronate  (cytosol)
   Genes: ugd

123. Myo-inositol 1-phosphatase, EC 3.1.3.25
   H2O + 1D-myo-Inositol 1-phosphate => Myo-Inositol + Phosphate  (cytosol)
   Genes: suhB

124. Undecaprenyl-diphosphatase
   H2O + Undecaprenyl diphosphate => H+ + Phosphate + Undecaprenyl phosphate  (cytosol)
   Genes: ybjG or pgpB or bacA

125. Undecaprenyl phosphate 4-amino-4-deoxy L-arabinose synthase
   Undecaprenyl phosphate + Uridine 5''-diphospho-{beta}-4-deoxy-4-amino-L-arabinose => Undecaprenyl phosphate-4-amino-4-deoxy-L-arabinose + UDP  (cytosol)
   Genes: arnC

126. Undecaprenyl-diphosphatase (periplasm)
   H2O + Undecaprenyl diphosphate => H+ + Phosphate + Undecaprenyl phosphate  (periplasm)
   Genes: pgpB or bacA or ybjG

127. GDP-4-dehydro-6-deoxy-D-mannose epimerase, EC 5
   GDP-4-dehydro-6-deoxy-D-mannose => GDP-4-oxo-L-fucose  (cytosol)
   Genes: ECSP_2807

128. GDP-4-oxo-L-fucose reductase, EC 1.1.1.271
   GDP-4-oxo-L-fucose + H+ + NADPH => GDP-L-fucose + NADP+  (cytosol)
   Genes: ECSP_2807

129. GDP-mannose mannosyl hydrolase
   GDP-D-mannose + H2O => GDP + H+ + D-Mannose  (cytosol)
   Genes: gmm

130. GDP-mannose phyrophosphatase, EC 3.6.1.-, 3.6.1.21
   GDP-D-mannose + H2O => GMP + 2 H+ + D-Mannose 1-phosphate  (cytosol)
   Genes: nudK

131. Mannose-1-phosphate guanylyltransferase (GDP), EC 2.7.7.22
   GDP + H+ + D-Mannose 1-phosphate => GDP-D-mannose + Phosphate  (cytosol)
   Genes: cpsB

132. GDP-D-mannose dehydratase, EC 4.2.1.47
   GDP-D-mannose => GDP-4-dehydro-6-deoxy-D-mannose + H2O  (cytosol)
   Genes: gmd2

Genes: fabG, fabB, fabF, fabA, fabZ, aas, acpP, rffT, rfe, ddlA, ddlB, ECSP_4843, fabI, eutC, eutB, acpH, tesB, fadD, fadK, glmU, rffH, ECSP_2807, gmm, nudK, glmS, galU, murI, gmd2, cpsB, suhB, mraY, glmM, rffC, rffA, rffG, murF, murE, rffD, rffE, murA, murG, murD, murC, murB, ybjG, pgpB, bacA, ugd, arnC